Reaction: D-galactose + O2 = D-galacto-hexodialdose + H2O2
Mass and charge balanced.
Compounds:
- D-galactose (MNXM1108176; chebi:4139), C6H12O6, charge 0, SMILES OC[C@H]1OC(O)[C@H](O)[C@@H](O)[C@H]1O
- O2 (MNXM735438; chebi:15379), O2, charge 0, SMILES O=O
- D-galacto-hexodialdose (MNXM1371755; chebi:16222), C6H10O6, charge 0, SMILES O=C[C@@H](O)[C@H](O)[C@H](O)[C@@H](O)C=O
- H2O2 (MNXM732620; chebi:16240), H2O2, charge 0, SMILES [H]OO[H]

The same reaction in each source database:
- MetaCyc: D-galactopyranose + dioxygen => D-galacto-hexodialdose + hydrogen peroxide
- Rhea: D-galactose + O2 = D-galacto-hexodialdose + H2O2
- SABIO-RK: O2 + D-Galactose = D-Galacto-hexodialdose + H2O2
- ModelSEED: O2 + Galactose = H2O2 + D-galacto-Hexodialdose

Names: D-Galactose:oxygen 6-oxidoreductase; R01099; galactose oxidase
EC numbers: 1.1.3.9 (galactose oxidase)
Source identifiers: MetaCyc GALACTOSE-OXIDASE-RXN, Rhea 24160, SABIO-RK 1361, ModelSEED rxn00815
MetaNetX MNXR197818
